# bceR regulon

Organism: Bacillus subtilis 168
Source: SubtiWiki

two-component response regulator (OmpR family)

Activated targets (2):
Operon bceA-bceB
  - bceA (BSU_30380), ABC transporter (ATP-binding protein) for target protection of cell wall synthesis
  - bceB (BSU_30370), ABC transporter for target protection of cell wall synthesis

Regulator gene: two-component response regulator controlling resistance to antibiotics affecting the envelope [YtsB]
Function: resistance against toxic peptides
Locus: BSU_30400
